RPL7P23 (Homo sapiens): relations recorded in Comparative Toxicogenomics Database

RPL7P23 is affected by bisphenol A [PMID 27685785]; chloropicrin [PMID 26352163].